Pathway figure: SMYD2-mediated pathways in chronic kidney disease (CKD)
Paper: Lysine Methyltransferases SMYD2 and SMYD3: Emerging Targets in Kidney Diseases. Xinyu Du, et al. Kidney Dis (Basel). 2025;11(1). PMC12334150, F3
Text mining of the figure suggests these Homo sapiens genes: SMYD2, PTEN, SMAD3, STAT3, MTOR

Caption: SMYD2-mediated pathways in chronic kidney disease (CKD). SMYD2 drives fibrosis through multiple context-specific mechanisms in CKD. In calcium oxalate (CaOx)-induced nephropathy, SMYD2 methylates PTEN, resulting in the activation of the AKT/mTOR pathway. This promotes glycolytic reprogramming in renal tubular cells, enhancing fibrotic progression. In unilateral ureteral obstruction (UUO) and cisplatin-induced CKD models, upregulated SMYD2 contributes to fibrosis by inducing G2/M cell cycle arrest, renal fibroblast activation, epithelial-to-mesenchymal transition (EMT), and by activating TGF-β/Smad3, ERK, AKT, NF-κB, and STAT3 pathways. In diabetic kidney disease (DKD), SMYD2 is upregulated in response to high glucose (HG) or streptozotocin (STZ) exposure. It promotes NF-κB p65 phosphorylation, nuclear translocation, and transcriptional activation of fibrotic genes via histone methylation, exacerbating renal inflammation and fibrosis
